MNXR143994: reaction in the MetaNetX namespace

Reaction: dTDP-4-dehydro-beta-L-rhamnose + 2 H(+) = dTDP-3,4-dioxo-2,6-dideoxy-L-glucose + H2O
Mass and charge balanced.
EC numbers: 4.2.1

The same reaction in each source database:
- MetaCyc RXN-18005: dTDP-4-dehydro-beta-L-rhamnose => dTDP-3,4-didehydro-2,6-dideoxy-beta-L-glucose + H2O
- ModelSEED rxn44089: dTDP-4-oxo-L-rhamnose = H2O + dTDP-3,4-dioxo-2,6-dideoxy-L-glucose
